Class: protein

Ligands:
- rezorstobart (antibody, binding; pKd 9.8; monkey)
- rezorstobart (antibody, binding; pKd 9.1; human)
- rezorstobart (antibody, inhibition; pIC50 9.0; human)

Target: killer cell lectin like receptor B1 (CD161)
Family: CD molecules
Genes: human KLRB1; mouse Klrb1a; rat Klrb1a